role of nicotinic acetylcholine receptors in the regulation of apoptosis
Signed pathway graph from BioCarta. Organism: Homo sapiens.

- MUSK/RAPSYN/SRC/RAPSYN/SRC/ACH Receptor gamma polypeptide/ACH Receptor beta polypeptide 1/agrin activates or gives rise to (+) PTK2B; PTK2
- PTK2 activates or gives rise to (+) PI3K
- PI3K activates or gives rise to (+) PIP3
- PIP2 activates or gives rise to (+) PIP3
- PIP3 activates or gives rise to (+) PDPK1
- PDPK1 activates or gives rise to (+) AKT1
- AKT1 activates or gives rise to (+) BAD; TERT; FOXO3A
- FOXO3A activates or gives rise to (+) FOXO3A
- FOXO3A activates transcription of (+) FASLG
- TERT activates or gives rise to (+) TERT
- FKHRL1/14-3-3 is a complex of YWHAH, FOXO3A

Genes (11): AKT1, BAD, FASLG, FOXO3, MUSK, PDPK1, PTK2, PTK2B, SRC, TERT, YWHAH